Pathway figure: Proanthocyanidins delaying the premature ovarian insufficiency through regulatory sirt1-p53-p21 signaling pathway in female germline stem cells
Paper: Proanthocyanidins delaying the premature ovarian insufficiency through regulatory sirt1-p53-p21 signaling pathway in female germline stem cells. Wenbo Wu, et al. J Ovarian Res. 2025;18(NA). PMC12065257, F7
Automatic matches of the figure's words to Homo sapiens gene names (unchecked): SIRT1, PACC1, TP53, TP63, TP73, CDKN1A, TCEAL1, NSG1, H3P16, POU5F1, POU5F1P3, POU5F1P4

Caption: The role of PACs in delaying POI through the regulatory Sirt1-p53-p21 signaling Pathway in FGSCs
